# Aryl thiol
KEGG compound C01336
Also called: RSH

[Properties]
- Formula: HSR

[Reactions]
- L-Cysteine-S-conjugate + H2O <=> Aryl thiol + Ammonia + Pyruvate (R03528, EC 4.4.1.13)

[Comment]
- Generic compound in reaction hierarchy
- R = aromatic group

[Cross-references]
- PubChem: 4544
- ChEBI: 82711
